Curated chemical-gene interactions, Comparative Toxicogenomics Database
Organism: Cavia

The compound results in decreased activity of protein:
- CRYZ (PMID 1370456)

Compound: Nitrofurantoin (MeSH D009582)
